B3gnt5 (Lactosylceramide 1,3-N-acetyl-beta-D-glucosaminyltransferase, Q8BGY6), Mus musculus
============================================================

Lipid metabolism enzyme curated in SwissLipids (SLP:000000767). Curated reactions: 2.

- UDP-N-acetyl-alpha-D-glucosamine + beta-D-galactosyl-(1->4)-N-acetyl-beta-D-glucosaminyl-(1->3)-beta-D-galactosyl-(1->4)-beta-D-glucosyl-(11)-ceramide => UDP + N-acetyl-beta-D-glucosaminyl-(1->3)-beta-D-galactosyl-(1->4)-N-acetyl-beta-D-glucosaminyl-(1->3)-beta-D-galactosyl-(1->4)-beta-D-glucosyl-(11)-ceramide + H+ [RHEA:23005]
- UDP-N-acetyl-alpha-D-glucosamine + Lactosyl ceramide (d18:1(4E)) => UDP + N-acetyl-beta-D-glucosaminyl-(1->3)-beta-D-galactosyl-(1->4)-beta-D-glucosyl-(11)-ceramide + H+ [RHEA:13906]